CJ 13610
Rattus norvegicus, Comparative Toxicogenomics Database, MeSH C496810

CJ 13610 results in decreased activity of protein:
- Alox5 (PMID 18295198)
